A biochemical reaction

[Equation]
Pyridoxal phosphate + H2O <=> Pyridoxal + Orthophosphate

[Compounds]
  H2O (C00001, H2O)
  Orthophosphate (C00009, H3PO4)
  Pyridoxal phosphate (C00018, C8H10NO6P)
  Pyridoxal (C00250, C8H9NO3)

[Substrate-product pairs]
  Pyridoxal phosphate / Pyridoxal (RC00017)

[Pathways]
  Vitamin B6 metabolism (map00750)
  Metabolic pathways (map01100)
  Biosynthesis of cofactors (map01240)

This reaction is pyridoxal-5'-phosphate phosphohydrolase.
KEGG reaction R00173

[Enzymes]
  pyridoxal phosphatase (EC 3.1.3.74)

[Orthologs]
  pyridoxal phosphatase (PDXP, K07758): human PDXP
  pyridoxal phosphate phosphatase PHOSPHO2 (PHOSPHO2, K13248): human PHOSPHO2; Arabidopsis PEPC1, PS2, AT4G29530
  pyridoxal phosphatase (ybhA, K28853): E. coli ybhA
  sugar-phosphatase / pyridoxal phosphatase (yigL, K28854): E. coli yigL

[Cross-references]
  RHEA: 20536
